Posttranslational Modifications in Thyroid Cancer: Implications for Pathogenesis, Diagnosis, Classification, and Treatment
Posttranslational Modifications in Thyroid Cancer: Implications for Pathogenesis, Diagnosis, Classification, and Treatment. Jordan M. Broekhuis, et al. Cancers (Basel). 2022 Apr;14(7):1610. PMC8996999, F1

The MAPK and related pathways in thyroid cancer. Shown in the (middle) of the figure is the classical MAPK pathway leading from an extracellular mitogenic stimulus that activates a receptor tyrosine kinase (RTK) in the cell membrane, to RAS, RAF (shown as BRAF-V600E), MEK and ERK. ERK enters the nucleus where it upregulates tumor-promoting genes and downregulates tumor suppressor genes and thyroid iodide-handling genes. On the (left) side of the figure is the nuclear factor-κB (NF-κB) pathway, in which extracellular stimuli activate the pathway, leading to activation of the inhibitor of κB (IκB) kinase (IKK), resulting in the phosphorylation of IκB. IκB becomes dissociated from NF-κB and then enters the nucleus to promote the expression of tumor-promoting genes. Through an undefined mechanism, BRAF-V600E promotes the phosphorylation of IκB and the release of NF-κB, thus activating the NF-κB pathway. Shown on the (right) side of the figure is the RASSF1–mammalian STE20-like protein kinase 1 (MST1)–forkhead box O3 (FOXO3) pathway. Activated by extracellular pro-apoptotic stimuli, RASSF1A activates MST1which phosphorylates FOXO3. The resulting phosphorylated FOXO3 becomes dissociated from 14-3-3 proteins and enters the nucleus to promote the expression of pro-apoptotic genes in the FOXO pathway. BRAF-V600E directly inhibits MST1 and prevents its activation by RASSF1A, thereby suppressing the pro-apoptotic signaling of the FOXO3 pathway. The downward arrow for the FOXO activities shown in the nucleus indicates this negative effect of BRAF-V600E on pro-apoptotic genes. DAPK1, death-associated protein kinase 1; HIF1A, hypoxia-inducible factor 1α; MMP, matrix metalloproteinase; NIS, sodium–iodide symporter; TGFB1, transforming growth factor β1; TIMP3, tissue inhibitor of metalloproteinases 3; TPO, thyroid peroxidase; TSHR, thyroid-stimulating hormone receptor; TSP1, thrombospondin 1; UPA, urokinase plasminogen activator; UPAR, urokinase plasminogen activator receptor; VEGFA, vascular endothelial growth factor A. Figure reprinted from Ref. [], by permission.

Candidate Homo sapiens genes, from OCR of the figure and alias matching: VEGFA, HIF1A, TGFB1, SLC5A8, TIMP3, DAPK1, TPO, TSHR, MST1, FOXO3
